# Histoplasmosis
KEGG disease H01062
Category: Fungal infectious disease

Histoplasmosis is a disease caused by the fungus Histoplasma capsulatum that occurs in temperate and tropical climates. It is one of the most frequent invasive fungal infections in immunocompromised patients or patients receiving tumor necrosis factor (TNF) blockers. Most affected patients present with pneumonitis, and sometimes the disease may be disseminated from the lungs to other organs.

Pathogens:
- Histoplasma capsulatum
- Tumor necrosis factor (TNF) blockers

Drugs:
- Amphotericin B
- Ketoconazole
- Itraconazole

Classification:
- Human diseases in ICD-11 classification > 01 Certain infectious or parasitic diseases > Mycoses > 1F2A  Histoplasmosis
- Genome-based classification of infectious diseases > Fungal infections (mycosis) > Infections caused by ascomycetes

Cross-references:
- ICD-11: 1F2A
- MeSH: D006660

References:
- Gupta AO and Singh N. Immune reconstitution syndrome and fungal infections. Curr Opin Infect Dis 24:527-33 (2011) doi:10.1097/QCO.0b013e32834ab20a
- Perfect JR. The impact of the host on fungal infections. Am J Med 125:S39-51 (2012) doi:10.1016/j.amjmed.2011.10.010
- Hage CA et al. Recognition, diagnosis, and treatment of histoplasmosis complicating tumor necrosis factor blocker therapy. Clin Infect Dis 50:85-92 (2010) PMID:19951231 [env_factor, drug]
- Jazwinski A et al. Immune reconstitution syndrome in a patient with disseminated histoplasmosis and steroid taper: maintaining the perfect balance. Mycoses 54:270-2 (2011) doi:10.1111/j.1439-0507.2009.01796.x
- LeMonte A et al. Evaluation of the IMMY ALPHA Histoplasma antigen enzyme immunoassay for diagnosis of histoplasmosis marked by antigenuria. Clin Vaccine Immunol 14:802-3 (2007) PMID:17409220 [marker]
